Pathway figure: Working model for the anti-HCC effect of PCAF and downstream pathway
Paper: Histone acetyltransferase PCAF Up-regulated cell apoptosis in hepatocellular carcinoma via acetylating histone H4 and inactivating AKT signaling. Xin Zheng, et al. Mol Cancer. 2013;12:96-96. PMC3847488, F6
Text mining of the figure suggests these Homo sapiens genes: KAT2B, HDAC6, SIRT6, HDAC7, HDAC10, HDAC2, HDAC3, HDAC9, SIRT7, HDAC8, AKT3, AKT2, HDAC5, SIRT2, HDAC11, HDAC4, SIRT5, HDAC1, SIRT1, AKT1, SIRT3, SIRT4

Caption: Working model for the anti-HCC effect of PCAF and downstream pathway. PCAF promotes apoptosis and inhibits growth of HCC through acetylating histone H4 and inactivating AKT signaling.
